EC 2.3.1.146: pinosylvin synthase (BRENDA)
Reaction: 3 malonyl-CoA + cinnamoyl-CoA = 4 CoA + pinosylvin + 4 CO2
Class: Transferases > Acyltransferases > Transferring groups other than aminoacyl groups
Synonyms: pine stilbene synthase, pinosylvin synthase, stilbene synthase
KEGG pathways: Biosynthesis of secondary metabolites; Stilbenoid, diarylheptanoid and gingerol biosynthesis
MetaCyc pathways: pinosylvin metabolism; resveratrol biosynthesis

Kodan, A.; Kuroda, H.; Sakai, F. A stilbene synthase from Japanese red pine (Pinus densiflora): implications for phytoalexin accumulation and down-regulation of flavonoid biosynthesis (2002), Proc. Natl. Acad. Sci. USA, 99, 3335-3339.
Organisms: Pinus densiflora
Protein: Japanese red pine, three isoenzymes PDSTS1, PDSTS2 and PDSTS3
Natural substrates and products: cinnamoyl-CoA + malonyl-CoA -> 3,5-dihydroxystilbene + CoA + CO2 (plays a key role in the stilbenoid synthesis)
Substrates and products: cinnamoyl-CoA + malonyl-CoA -> 3,5-dihydroxystilbene + CoA + CO2; p-coumaroyl-CoA + 3 malonyl-CoA -> resveratrol + 4 CoA + 4 CO2
Inhibitors (-): pinosylvin (potent inhibitor of isozyme PDSTS2 and PDSTS3, noncompetitive)
Ki: 0.013 mM for pinosylvin (isozyme PDSTS2); 0.152 mM for pinosylvin (isozyme PDSTS3)
KM: 0.0004 mM for cinnamoyl-CoA (isozyme PDSTS3); 0.0009 mM for p-Coumaroyl-CoA (isozyme PDSTS3); 0.0038 mM for cinnamoyl-CoA (isozyme PDSTS2); 0.0053 mM for p-Coumaroyl-CoA (isozyme PDSTS2); 0.006 mM for malonyl-CoA (isozyme PDSTS2); 0.024 mM for malonyl-CoA (isozyme PDSTS3)
Molecular weight: 35000 Da (isozyme PDSTS3, SDS-PAGE); 42000 Da (isozymes PDSTS1 and PDSTS2, SDS-PAGE)
pH optimum: 7 (reaction with cinnamoyl-CoA, isozymes PDSTS2 and PDSTS3); 8 (reaction with p-coumaroyl-CoA, isozymes PDSTS2 and PDSTS3)
Cloning: expressed in Escherichia coli
Purification: of recombinant enzymes

Chiron, H.; Drouet, A.; Lieutier, F.; Payer, H.D.; Ernst, D.; Sandermann, H.Jr. Gene induction of stilbene biosynthesis in Scots pine in response to ozone treatment, wounding, and fungal infection (2000), Plant Physiol., 124, 865-872.
Organisms: Pinus sylvestris
Protein: Scots pine
Natural substrates and products: cinnamoyl-CoA + malonyl-CoA -> 3,5-dihydroxystilbene + CoA + CO2

Preisig-Muller, R.; Schwekendiek, A.; Brehm, I.; Reif, H.J.; Kindl, H. Characterization of a pine multigene family containing elicitor-responsive stilbene synthase genes (1999), Plant Mol. Biol., 39, 221-229.
Organisms: Pinus sylvestris
Protein: Scots pine; four different clones PST-1, PST-2, PST-3 and PST-5
Natural substrates and products: cinnamoyl-CoA + malonyl-CoA -> 3,5-dihydroxystilbene + CoA + CO2
Activators (+): maximal response to treatment with UV-light of PST-1 after 20 h; maximal response to treatment with conidia Botrytis cinerea after 35 h
Source tissue: needle; seedling (young seedlings are more susceptible to treatment with a suspension of conidia of Botrytis cinerea)
Cloning: expressed in Escherichia coli; transfected into Nicotiana tabacum cv. Petit Havana SR1

Lange, B.M.; Trost, M.; Heller, W.; Langebartels, C.; Sandermann, H.Jr. Elicitor-induced formation of free and cell-wall-bound stilbenes in cell-suspension cultures of Scots pine (Pinus sylvestris) (1994), Planta, 194, 143-148.
Organisms: Pinus sylvestris
Protein: Scots pine; treatment with Lophodermium seditosum
Natural substrates and products: cinnamoyl-CoA + malonyl-CoA -> 3,5-dihydroxystilbene + CoA + CO2
Source tissue: hypocotyl

Schanz, S.; Schroeder, G.; Schroeder, J. Stilbene synthase from Scots pine (Pinus sylvestris) (1992), FEBS Lett., 313, 71-74.
Organisms: Pinus sylvestris
Protein: Scots pine
Natural substrates and products: cinnamoyl-CoA + malonyl-CoA -> 3,5-dihydroxystilbene + CoA + CO2
Substrates and products: phenylpropionyl-CoA + malonyl-CoA -> ?
KM: 0.0005-0.002 mM for cinnamoyl-CoA; 0.003-0.008 mM for phenylpropionyl-CoA
pH optimum: 7
Cloning: expressed in Escherichia coli

Schwekendiek, A.; Pfeffer, G.; Kindl, H. Pine stilbene synthase cDNA, a tool for probing environmental stress (1992), FEBS Lett., 301, 41-44.
Organisms: Pinus sylvestris
Natural substrates and products: cinnamoyl-CoA + malonyl-CoA -> 3,5-dihydroxystilbene + CoA + CO2
Substrates and products: cinnamoyl-CoA + malonyl-CoA -> 3,5-dihydroxystilbene + CoA + CO2 (product: i.e. pinosylvin)
Source tissue: seedling

Schöppner, A.; Kindl, H. Stilbene synthase (pinosylvine synthase) and its induction by ultraviolet light (1979), FEBS Lett., 108, 349-352.
Organisms: Pinus sylvestris
Natural substrates and products: cinnamoyl-CoA + malonyl-CoA -> 3,5-dihydroxystilbene + CoA + CO2
Substrates and products: cinnamoyl-CoA + malonyl-CoA -> 3,5-dihydroxystilbene + CoA + CO2 (product: i.e. pinosylvin)
Source tissue: seedling

Seppanen, S.K.; Syrjala, L.; von Weissenberg, K.; Teeri, T.H.; Paajanen, L.; Pappinen, A. Antifungal activity of stilbenes in in vitro bioassays and in transgenic Populus expressing a gene encoding pinosylvin synthase (2004), Plant Cell Rep., 22, 584-593.
Organisms: Pinus sylvestris
Cloning: pinosylvin-synthase-encoding gene from Pinus sylvestris is transferred into aspen (Populus tremula) and two hybrid aspen clones (Populus tremula tremuloides) by Agrobacterium tumefaciens mediated transformation. Transgenic plants accumulated pinosylvin synthase-specific mRNA and showed stilbene synthase enzyme activity in vitro. Transgenic aspen line H4 showed increased resistance to Phellinus tremulae, while two hybrid aspen transformants decayed faster than the control trees. No accumulation of stilbenes in the transgenic plantlets
Application: agriculture (even though pinosylvin, due to its high antifungal activity, could offer new possibilities in engineering disease resistance, its synthesis in heterologous plants may be restricted by factors related to 4-coumarate:CoA ligase-substrate specificity, or metabolic channelling. Cotransformation of pinosylvin-forming stilbene synthase and cinnamate-specific 4-coumarate:CoA ligase could offer a feasible tool to avoid these restrictions)

Serazetdinova, L.; Oldach, K.H.; Loerz, H. Expression of transgenic stilbene synthases in wheat causes the accumulation of unknown stilbene derivatives with antifungal activity (2005), J. Plant Physiol., 162, 985-1002.
Organisms: Pinus sylvestris
Cloning: pss from Pinus sylvestris are stably transformed into bread wheat. The expression of the target genes is regulated by stress-inducible grapevine promoters. pss Transgenic lines accumulate stilbene derivatives upon induction by UV light. None of the four tested pss expressing lines showes an increased fungal resistance

Hoefig, K.P.; Moeller, R.; Donaldson, L.; Putterill, J.; Walter, C. Towards male sterility in Pinus radiata - a stilbene synthase approach to genetically engineer nuclear male sterility (2006), Plant Biotechnol. J., 4, 333-343.
Organisms: Pinus radiata
Protein: D. Don
Cloning: a male cone-specific promoter from Pinus radiata D. Don is used to express a stilbene synthase gene in anthers of transgenic Nicotiana tabacum plants, resulting in complete male sterility in 70% of the transformed plants
Application: agriculture (the promoter-stilbene synthase construct may be useful for the ablation of pollen formation in coniferous gymnosperms and male sterility may potentially be viewed as a prerequisite for the commercial use of transgenic conifers)

Li, T.L.; Spiteller, D.; Spencer, J.B. Identification of a pentaketide stilbene produced by a type III polyketide synthase from Pinus sylvestris and characterisation of free coenzyme A intermediates (2009), ChemBioChem, 10, 896-901.
Organisms: Pinus sylvestris
Protein: Q02323
Substrates and products: 4-hydroxycinnamoyl-CoA + malonyl-CoA -> cis-2-acetylresveratrol + CoA + CO2; enzyme does not precisely control the number of condensations leading to diverse products; p-coumaroyl-CoA + 4 malonyl-CoA -> 2-malonylresveratrol + 5 CoA + 5 CO2; phenylpropionyl-CoA + malonyl-CoA -> ? + CoA + CO2